all-trans-retinol--[retinol-binding protein] (cpd42697) in ModelSEED biochemistry

Consumed in:
- a 1,2-diacyl-sn-glycero-3-phosphocholine + all-trans-retinol--[retinol-binding protein] <=> Retinyl ester + a 2-acyl-sn-glycero-3-phosphocholine + apo--[retinol-binding protein] (rxn49142)
- NAD + all-trans-retinol--[retinol-binding protein] <=> NADH + H+ + all-trans-retinal--[retinol-binding protein] (rxn52634)
- 1,2-diheptanoyl-sn-glycero-3-phosphocholine + all-trans-retinol--[retinol-binding protein] <=> 2-heptanoyl-sn-glycero-3-phosphocholine + all-trans-retinyl heptanoate + apo--[retinol-binding protein] (rxn53870)
- 1,2-dioctanoyl-sn-glycero-3-phosphocholine + all-trans-retinol--[retinol-binding protein] <=> 2-octanoyl-sn-glycero-3-phosphocholine + all-trans-retinyl octanoate + apo--[retinol-binding protein] (rxn54056)
- 1,2-dihexadecanoyl-sn-glycero-3-phosphocholine + all-trans-retinol--[retinol-binding protein] <=> Retinol palmitate + 2-hexadecanoyl-sn-glycero-3-phosphocholine + apo--[retinol-binding protein] (rxn54057)
- dilauroyl lecithin + all-trans-retinol--[retinol-binding protein] <=> 2-dodecanoyl-sn-glycero-3-phosphocholine + all-trans-retinyl dodecanoate + apo--[retinol-binding protein] (rxn54058)